Organism: Homo sapiens
Source: UbiBrowser, known E3 ligase substrates

Substrates (1):
- BTG2 (BTG anti-proliferation factor 2): PMID 31992359

E3 family: RING
E3 ubiquitin ligase: TRIM6 (tripartite motif containing 6)
